Hedamycin
KEGG compound C15759

[Properties]
- Formula: C41H50N2O11
- Exact mass: 746.3415
- Mol weight: 746.8425
- Type: PK
- Organism: Streptomyces griseoruber

[Cross-references]
- CAS: 11048-97-8
- PubChem: 47205085
- NIKKAJI: J15.558F
